plata_orig_xml (BioModels MODEL2408040005): Cofactors FolateBiosynthesis
Organism: an unnamed organism
16 reactions and 9 genes.

1. GTP cyclohydrolase I (GTPCI), EC 3.5.4.16
   GTP + H2O -> 2 Amino 4 hydroxy 6 erythro 1 2 3 trihydroxypropyl dihydropteridine triphosphate + Formate + H  (cytoplasm)
   Genes: PFL1155w

2. alkaline phosphatase (AKP1), EC 3.1.3.1
   2 Amino 4 hydroxy 6 erythro 1 2 3 trihydroxypropyl dihydropteridine triphosphate + 3 H2O -> Dihydroneopterin + 2 H + 3 Phosphate  (cytoplasm)
   Genes: PFL1260w

3. 6-pyruvoyltetrahydropterin synthase (PTHPS), EC 4.2.3.12
   2 Amino 4 hydroxy 6 erythro 1 2 3 trihydroxypropyl dihydropteridine triphosphate -> 6-Pyruvoyl-5,6,7,8-tetrahydropterin + Inorganic_triphosphate  (cytoplasm)
   Genes: PFF1360w

4. 6-pyruvoyltetrahydropterin synthase (PTHPS2), EC 4.2.3.12
   2 Amino 4 hydroxy 6 erythro 1 2 3 trihydroxypropyl dihydropteridine triphosphate -> 6 hydroxymethyl dihydropterin + Inorganic_triphosphate  (cytoplasm)
   Genes: PFF1360w

5. 2-amino-4-hydroxy-6-hydroxymethyldihydropteridine diphosphokinase (HPPK2), EC 2.7.6.3
   6 hydroxymethyl dihydropterin + ATP -> 6 hydroxymethyl dihydropterin pyrophosphate + AMP + H  (cytoplasm)
   Genes: PF08_0095

6. dihydropteroate synthase (DHPS2), EC 2.5.1.15
   4_Aminobenzoate + 6 hydroxymethyl dihydropterin pyrophosphate -> Dihydropteroate + Diphosphate  (cytoplasm)
   Genes: PF08_0095

7. dihydrofolate synthase (DHFS), EC 6.3.2.12
   ATP + Dihydropteroate + L_Glutamate -> ADP + 7 8 Dihydrofolate + H + Phosphate  (cytoplasm)
   Genes: PF13_0140

8. dihydrofolate reductase (DHFR), EC 1.5.1.3
   7 8 Dihydrofolate + H + Nicotinamide adenine dinucleotide phosphate reduced <-> NADP+ + 5 6 7 8 Tetrahydrofolate  (cytoplasm)
   Genes: PFD0830w

9. tetrahydrofolate synthase (THFGLUS), EC 6.3.2.17
   ATP + L_Glutamate + 5 6 7 8 Tetrahydrofolate <-> ADP + H + Phosphate + Tetrahydrofolyl Glu 2  (cytoplasm)
   Genes: PF13_0140

10. Glycine hydroxymethyltransferase, reversible (GHMT2r), EC 2.1.2.1
   L_Serine + 5 6 7 8 Tetrahydrofolate <-> Glycine + H2O + 5 10 Methylenetetrahydrofolate  (cytoplasm)
   Genes: PFL1720w

11. methylenetetrahydrofolate dehydrogenase (NADP+) (MTHFD), EC 1.5.1.5
   5 10 Methylenetetrahydrofolate + NADP+ <-> 5 10 Methenyltetrahydrofolate + Nicotinamide adenine dinucleotide phosphate reduced  (cytoplasm)
   Genes: PFF1490w

12. methenyltetrahydrofolate cyclohydrolase (MTHFC), EC 3.5.4.9
   H2O + 5 10 Methenyltetrahydrofolate <-> 10_Formyltetrahydrofolate + H  (cytoplasm)
   Genes: PFF1490w

13. methionyl-tRNA formyltransferase (FMETTRS), EC 2.1.2.9
   10_Formyltetrahydrofolate + L Methionyl tRNA Met -> N Formylmethionyl tRNA + H + 5 6 7 8 Tetrahydrofolate  (cytoplasm)
   Genes: MAL13P1_67

14. thymidylate synthase (TMDS), EC 2.1.1.45
   dUMP + 5 10 Methylenetetrahydrofolate -> 7 8 Dihydrofolate + dTMP  (cytoplasm)
   Genes: PFD0830w

15. Glycine hydroxymethyltransferase, reversible (GHMT2r_m), EC 2.1.2.1
   5 6 7 8 Tetrahydrofolate + ser_L <-> Glycine + H2O + 5 10 Methylenetetrahydrofolate  (mitochondria)
   Genes: PFL1720w

16. GHMT2r_ap, EC 2.1.2.1
   ser_L + thf <-> H2O + gly + mlthf  (apicoplast)
   Genes: PFL1720w

Genes: MAL13P1_67, PFL1260w, PFD0830w, PF13_0140, PF08_0095, PFL1155w, PFF1490w, PFF1360w, PFL1720w